ZDHHC9: innate immunity interactions
Curated in InnateDB. Organism: Homo sapiens.

- EGR1 interacts with ZDHHC9 (physical association; ZDHHC9 dna). chromatin immunoprecipitation assay, prostate cancer cell line, PMID 19032775